Csnk1g1: innate immunity interactions
Curated in InnateDB. Organism: Mus musculus.

Csnk1g1 interacts with Nfkb1 (physical association; Csnk1g1 dna). electrophoretic mobility supershift assay, naive B cell, spleen, PMID 20676093
Rel interacts with Csnk1g1 (physical association; Csnk1g1 dna). electrophoretic mobility supershift assay, naive B cell, spleen, PMID 20676093
Relb interacts with Csnk1g1 (physical association; Csnk1g1 dna). electrophoretic mobility supershift assay, naive B cell, spleen, PMID 20676093